PDCL (Homo sapiens): relations recorded in Comparative Toxicogenomics Database
Gene-to-gene relations here were derived automatically, often by joining two papers through a shared chemical. They need not mean that one gene acts on the other.

PDCL has its expression controlled by INS [PMID 28628672]; PPARA [PMID 19710929].
PDCL is affected by 2-methylcholine [PMID 21179406]; 3-isobutyl-1-methyl-7H-xanthine [PMID 28628672]; FR900359 [PMID 37730182]; N(alpha)-methyl-L-tryptophan [PMID 31054353]; Resveratrol [PMID 23557933]; aristolochic acid A [PMID 33212167]; bisphenol F [PMID 28628672]; bortezomib [PMID 20977926]; copper(II) sulfate [PMID 19549813]; dexamethasone [PMID 28628672]; dicrotophos [PMID 28302478]; diuron [PMID 35967413]; emodin [PMID 16045814]; indometacin [PMID 28628672]; kojic acid [PMID 16595896]; lead(0) [PMID 19921347]; leflunomide [PMID 28988120]; paracetamol [PMID 22230336]; pirinixic acid [PMID 19710929]; sodium arsenite [PMID 30528433]; temozolomide [PMID 31758290]; urethane [PMID 28818685].